MNXR116884: p-hydroxybenzoic-polyprenyl transferase

Reaction: diphosphate + a 4-hydroxy-3-polyprenylbenzoate = 4-hydroxybenzoate + a polyisoprenyl diphosphate
Not balanced or not checked.
EC numbers: 2.5.1.39 (4-hydroxybenzoate polyprenyltransferase)

The same reaction in each source database:
- MetaCyc RXN-11368: a polyisoprenyl diphosphate + 4-hydroxybenzoate => a 4-hydroxy-3-polyprenylbenzoate + diphosphate
- ModelSEED rxn21732 (p-hydroxybenzoic-polyprenyl transferase; 4-hydroxybenzoate nonaprenyltransferase; 4-hydroxybenzoate polyprenyltransferase; 4-hydroxybenzoate transferase; RXN-11368.c; nonaprenyl-4-hydroxybenzoate transferase; p-hydroxybenzoate dimethylallyltransferase; p-hydroxybenzoate polyprenyltransferase; p-hydroxybenzoic acid-polyprenyl transferase; polyprenyl-diphosphate:4-hydroxybenzoate polyprenyltransferase; solanesyl-diphosphate:4-hydroxybenzoate nonaprenyltransferase): 4-Hydroxybenzoate + Polyisoprenyl-Diphosphates = PPi + H+ + 4-Hydroxy-3-polyprenylbenzoates
- ModelSEED rxn38329 (solanesyl-diphosphate:4-hydroxybenzoate nonaprenyltransferase; 4-hydroxybenzoate nonaprenyltransferase; 4-hydroxybenzoate polyprenyltransferase; 4-hydroxybenzoate transferase; RXN-11368.e; nonaprenyl-4-hydroxybenzoate transferase; p-hydroxybenzoate dimethylallyltransferase; p-hydroxybenzoate polyprenyltransferase; p-hydroxybenzoic acid-polyprenyl transferase; p-hydroxybenzoic-polyprenyl transferase; polyprenyl-diphosphate:4-hydroxybenzoate polyprenyltransferase): 4-Hydroxybenzoate + Polyisoprenyl-Diphosphates = PPi + H+ + 4-Hydroxy-3-polyprenylbenzoates
